Chlorophyll biosynthesis in Spinacia oleracea (Spinach)

Class: Porphyrin-containing compound metabolism

Member: Protoporphyrinogen oxidase 1, chloroplastic, gene POX1, UniProt Q9LRI8, EC 1.3.3.4
  protoporphyrinogen IX + 3 O2 = protoporphyrin IX + 3 H2O2 [RHEA:25576]
  Cofactors: FAD
  Location: Plastid, chloroplast thylakoid membrane; Peripheral membrane protein; Stromal side. Plastid, chloroplast inner membrane; Peripheral membrane protein; Stromal side
  Evidence for the pathway: curator inference
Member: Protoporphyrinogen oxidase 2, gene POX2, UniProt Q94IG7, EC 1.3.3.4
  protoporphyrinogen IX + 3 O2 = protoporphyrin IX + 3 H2O2 [RHEA:25576] PMID:11274159
  Cofactors: FAD
  Location: [Isoform L]: Plastid, chloroplast inner membrane; Peripheral membrane protein; Stromal side. [Isoform S]: Mitochondrion inner membrane; Peripheral membrane protein
  Evidence for the pathway: curator inference
